Regulator: ZNF658 (zinc finger protein 658)
Species: Homo sapiens
Database: CollecTRI2
Regulator class: DNA-binding transcription factor
Content: signed links from curated resources and from text mining of abstracts (ExTRI2); counts in brackets are statements of an increase or a decrease

Repressed targets (2):
- SLC30A5 (solute carrier family 30 member 5): ExTRI2; PMID 25582195
- SLC30A10 (solute carrier family 30 member 10): ExTRI2; PMID 25582195
